EC 3.1.26.4: ribonuclease H (part 3 of 3)

Reaction catalysed:
- Endonucleolytic cleavage to 5'-phosphomonoester
Other names: endoribonuclease H; RNase H
Comments:
- Acts on RNA-DNA hybrids.
Class: Hydrolases (EC 3.-.-.-) > Acting on ester bonds (EC 3.1.-.-) > Endoribonucleases producing 5'-phosphomonoesters (EC 3.1.26.-)
Cofactors recorded on its proteins: Mg(2+) (1188), Mn(2+) (807), a divalent metal cation (3), Co(2+) (2), Ni(2+) (2)
Pathways recorded on its proteins:
- Nucleoside biosynthesis; alpha-ribazole biosynthesis; alpha-ribazole from 5,6-dimethylbenzimidazole (1)

- Prochlorococcus marinus (strain SARG / CCMP1375 / SS120): rnhB (Q7VA11), rnhA (Q7VDY9)
- Prochlorococcus marinus subsp. pastoris (strain CCMP1986 / NIES-2087 / MED4): rnhB (Q7UZZ2)
- Prosthecochloris aestuarii (strain DSM 271 / SK 413): rnhA (B4S5K2)
- Proteus mirabilis (strain HI4320): rnhB (B4F256), rnhA (B4EUG3)
- Protochlamydia amoebophila (strain UWE25): rnhB (Q6MDG7), rnhC (Q6MDE6)
- Pseudoalteromonas atlantica (strain T6c / ATCC BAA-1087): rnhB (Q15WE9), rnhA (Q15TA7)
- Pseudoalteromonas translucida (strain TAC 125): rnhB (Q3IIW9), rnhA (Q3IIS1)
- Pseudomonas aeruginosa (strain ATCC 15692 / DSM 22644 / CIP 104116 / JCM 14847 / LMG 12228 / 1C / PRS 101 / PAO1): rnhB (Q9HXY9), rnhA (Q9I2S9)
- Pseudomonas aeruginosa (strain LESB58): rnhB (B7V7U6), rnhA (B7VB62)
- Pseudomonas aeruginosa (strain UCBPP-PA14): rnhB (Q02RB4), rnhA (Q02KV8)
- Pseudomonas entomophila (strain DSM 28517 / CCUG 61470 / CECT 7985 / L48): rnhB (Q1I640), rnhA (Q1I7T4)
- Pseudomonas fluorescens (strain ATCC BAA-477 / NRRL B-23932 / Pf-5): rnhB (Q4KHG2), rnhA (Q4KBI1)
- Pseudomonas fluorescens (strain Pf0-1): rnhB (Q3KH98), rnhA (Q3KE77)
- Pseudomonas paraeruginosa (strain DSM 24068 / PA7) (Pseudomonas aeruginosa (strain PA7)): rnhB (A6V1E6), rnhA (A6V705)
- Pseudomonas putida (strain ATCC 47054 / DSM 6125 / CFBP 8728 / NCIMB 11950 / KT2440): rnhB (Q88MG6), rnhA (Q88FF5)
- Pseudomonas putida (strain ATCC 700007 / DSM 6899 / JCM 31910 / BCRC 17059 / LMG 24140 / F1): rnhB (A5W836), rnhA (A5W169)
- Pseudomonas putida (strain GB-1): rnhB (B0KSB3), rnhA (B0KN00)
- Pseudomonas putida (strain W619): rnhB (B1JBP6), rnhA (B1JBN1)
- Pseudomonas savastanoi pv. phaseolicola (strain 1448A / Race 6) (Pseudomonas syringae pv. phaseolicola (strain 1448A / Race 6)): rnhB (Q48F73), rnhA (Q48KX6)
- Pseudomonas syringae pv. syringae (strain B728a): rnhB (Q4ZWR4), rnhA (Q4ZVL1)
- Pseudomonas syringae pv. tomato (strain ATCC BAA-871 / DC3000): rnhB (Q886M9), rnhA (Q87YT0)
- Pseudothermotoga lettingae (strain ATCC BAA-301 / DSM 14385 / NBRC 107922 / TMO) (Thermotoga lettingae): rnhB (A8F5M9)
- Psittacid herpesvirus 1 (isolate Amazon parrot/-/97-0001/1997) (PsHV-1) (Pacheco's disease virus): UL30 (Q6UDK1)
- Psychrobacter arcticus (strain DSM 17307 / VKM B-2377 / 273-4): rnhB (Q4FT93)
- Psychrobacter cryohalolentis (strain ATCC BAA-1226 / DSM 17306 / VKM B-2378 / K5): rnhB (Q1QAL9)
- Psychrobacter sp. (strain PRwf-1): rnhB (A5WDY2)
- Psychromonas ingrahamii (strain DSM 17664 / CCUG 51855 / 37): rnhB (A1SYU9), rnhA (A1SS86)
- Pyrobaculum aerophilum (strain ATCC 51768 / DSM 7523 / JCM 9630 / CIP 104966 / NBRC 100827 / IM2): rnhB (Q8ZXL6)
- Pyrobaculum arsenaticum (strain DSM 13514 / JCM 11321 / PZ6): rnhB (A4WHQ7)
- Pyrobaculum islandicum (strain DSM 4184 / JCM 9189 / GEO3): rnhB (A1RU36)
- Pyrobaculum neutrophilum (strain DSM 2338 / JCM 9278 / NBRC 100436 / V24Sta) (Thermoproteus neutrophilus): rnhB (B1YB67)
- Pyrococcus abyssi (strain GE5 / Orsay): rnhB (Q9V1A9)
- Pyrococcus furiosus (strain ATCC 43587 / DSM 3638 / JCM 8422 / Vc1): rnhB (Q8U036)
- Pyrococcus horikoshii (strain ATCC 700860 / DSM 12428 / JCM 9974 / NBRC 100139 / OT-3): rnhB (O59351)
- Radiation murine leukemia virus: pol (P11227)
- Radiation murine leukemia virus (strain Kaplan): pol (P31795)
- Ralstonia nicotianae (strain ATCC BAA-1114 / GMI1000) (Ralstonia solanacearum): rnhB (Q8XZH7), rnhA (Q8XZ91)
- Ralstonia pickettii (strain 12J): rnhB (B2UBB5)
- Rattus norvegicus (Rat): Rnaseh1 (Q5BK46), Rnaseh2a (Q5U209)
- Rhizobium etli (strain ATCC 51251 / DSM 11541 / JCM 21823 / NBRC 15573 / CFN 42): rnhB (Q2KBV7), rnhA (Q2KBL2)
- Rhizobium etli (strain CIAT 652): rnhB (B3PRG0)
- Rhizobium johnstonii (strain DSM 114642 / LMG 32736 / 3841) (Rhizobium leguminosarum bv. viciae): rnhB (Q1MKS7), rnhA (Q1MKH6)
- Rhizobium leguminosarum bv. trifolii (strain WSM2304): rnhB (B5ZS20)
- Rhizobium meliloti (strain 1021) (Ensifer meliloti) (Sinorhizobium meliloti): rnhB (Q92RM4), rnhA (Q92RG0)
- Rhizorhabdus wittichii (strain DSM 6014 / CCUG 31198 / JCM 15750 / NBRC 105917 / EY 4224 / RW1) (Sphingomonas wittichii): rnhB (A5VF46)
- Rhodococcus erythropolis (strain PR4 / NBRC 100887): rnhB (C0ZXT2)
- Rhodococcus jostii (strain RHA1): rnhB (Q0S2B9)
- Rhodococcus opacus (strain B4): rnhB (C1B2S6)
- Rhodopirellula baltica (strain DSM 10527 / NCIMB 13988 / SH1): rnhA (Q7UF86)
- Rhodopseudomonas palustris (strain ATCC BAA-98 / CGA009): rnhB (Q6NAZ6), rnhA (Q6N1Y3)
- Rhodopseudomonas palustris (strain BisA53): rnhB (Q07I86)
- Rhodopseudomonas palustris (strain BisB18): rnhB (Q20YA2)
- Rhodopseudomonas palustris (strain BisB5): rnhB (Q13BU3), rnhA (Q131J2)
- Rhodopseudomonas palustris (strain HaA2): rnhB (Q2J169), rnhA (Q2J0F8)
- Rhodopseudomonas palustris (strain TIE-1): rnhB (B3QHK8), rnhA (B3Q6U1)
- Rhodospirillum rubrum (strain ATCC 11170 / ATH 1.1.1 / DSM 467 / LMG 4362 / NCIMB 8255 / S1): rnhB (Q2RPE1), rnhA (Q2RPU6)
- Rice tungro bacilliform virus (isolate Philippines) (RTBV): P27502
- Rickettsia africae (strain ESF-5): rnhB (C3PMP4)
- Rickettsia akari (strain Hartford): rnhB (A8GMJ0), rnhA (A8GPT6)
- Rickettsia bellii (strain OSU 85-389): rnhB (A8GVS9)
- Rickettsia bellii (strain RML369-C): rnhB (Q1RJ72), rnhA (Q1RJL7)
- Rickettsia canadensis (strain McKiel): rnhB (A8EXS5), rnhA (A8EXT7)
- Rickettsia conorii (strain ATCC VR-613 / Malish 7): rnhB (Q92J05), rnhA (Q92GL5)
- Rickettsia felis (strain ATCC VR-1525 / URRWXCal2) (Rickettsia azadi): rnhB (Q4UKL5), rnhA (Q4UN27)
- Rickettsia massiliae (strain Mtu5): rnhB (A8F0V8), rnhA (A8F2L0)
- Rickettsia prowazekii (strain Madrid E): rnhB (Q9ZDW3), rnhA (Q9ZCK3)
- Rickettsia rickettsii (strain Iowa): rnhB (B0BWJ9)
- Rickettsia rickettsii (strain Sheila Smith): rnhB (A8GR51)
- Rickettsia typhi (strain ATCC VR-144 / Wilmington): rnhB (Q68XG6), rnhA (Q68W20)
- Rippkaea orientalis (strain PCC 8801 / RF-1) (Cyanothece sp. (strain PCC 8801)): rnhA (B7JVG1)
- Roseiflexus castenholzii (strain DSM 13941 / HLO8): rnhB (A7NM86)
- Roseiflexus sp. (strain RS-1): rnhB (A5UX01)
- Roseobacter denitrificans (strain ATCC 33942 / OCh 114) (Erythrobacter sp. (strain OCh 114)) (Roseobacter denitrificans): rnhB (Q16DB9), rnhA (Q16AK0)
- Rous sarcoma virus subgroup B (strain Schmidt-Ruppin) (RSV-SR-B): gag-pol (O92956)
- Rous sarcoma virus subgroup C (strain Prague) (RSV-Pr-C): gag-pol (P03354)
- Ruegeria pomeroyi (strain ATCC 700808 / DSM 15171 / DSS-3) (Silicibacter pomeroyi): rnhB (Q5LMW0), rnhA (Q5LNJ2)
- Ruegeria sp. (strain TM1040) (Silicibacter sp.): rnhB (Q1GD84), rnhA (Q1GDG1)
- Ruminiclostridium cellulolyticum (strain ATCC 35319 / DSM 5812 / JCM 6584 / H10) (Clostridium cellulolyticum): rnhB (B8I7T9)
- Ruthia magnifica subsp. Calyptogena magnifica: rnhA (A1AW38)
- Saccharolobus solfataricus (strain ATCC 35092 / DSM 1617 / JCM 11322 / P2) (Sulfolobus solfataricus): rnhB (Q97W56)
- Saccharomyces cerevisiae (Baker's yeast): TY1B (Q07163)
- Saccharomyces cerevisiae (strain ATCC 204508 / S288c) (Baker's yeast): RNH1 (Q04740), RNH201 (P53942), TY1B-A (O13527), TY1B-BL (Q12490), TY1B-BR (Q12193), TY2B-B (Q12491), TY2B-C (P25384), TY1B-DR1 (Q03855), TY1B-DR3 (Q99231), TY1B-DR4 (Q07793), TY1B-DR5 (P0C2I2), TY1B-DR6 (P0C2I3), TY2B-DR1 (Q12472), TY2B-DR2 (Q03494), TY2B-DR3 (Q07791), TY1B-ER1 (Q03612), TY1B-ER2 (Q03619), TY2B-F (P0CX63), TY1B-GR1 (Q12141), TY1B-GR2 (Q12269), TY1B-GR3 (Q12316), TY2B-GR1 (Q12337), TY2B-GR2 (P0CX64), TY3B-G (Q99315), TY1B-H (O13535), TY4B-H (P0C2J7), TY3B-I (Q7LHG5), TY1B-JR1 (P47098), TY1B-JR2 (P47100), TY4B-J (P47024), TY1B-LR1 (Q12088), TY1B-LR2 (P0C2I5), TY1B-LR3 (P0C2I6), TY1B-LR4 (P0C2I7), TY2B-LR1 (P0C2J3), TY2B-LR2 (P0C2J5), TY1B-ML1 (Q04711), TY1B-ML2 (Q03434), TY1B-MR1 (Q04214), TY1B-MR2 (Q04670), TY1B-NL1 (Q12112), TY1B-NL2 (Q99337), TY1B-OL (Q12273), TY1B-OR (Q92393), TY2B-OR1 (Q12113), TY2B-OR2 (Q12501), TY1B-PL (Q12414), TY1B-PR1 (P0C2I9), TY1B-PR2 (P0C2J0), TY1B-PR3 (P0C2J1), TY4B-P (A0A0B7P3V8)
- Saccharophagus degradans (strain 2-40 / ATCC 43961 / DSM 17024): rnhB (Q21HI6)
- Saccharopolyspora erythraea (strain ATCC 11635 / DSM 40517 / JCM 4748 / NBRC 13426 / NCIMB 8594 / NRRL 2338): rnhB (A4FME5), rnhA (A4FMU3)
- Salinibacter ruber (strain DSM 13855 / M31): rnhB (Q2S009)
- Salinispora arenicola (strain CNS-205): rnhB (A8M684)
- Salinispora tropica (strain ATCC BAA-916 / DSM 44818 / JCM 13857 / NBRC 105044 / CNB-440): rnhB (A4X4I2)
- Salmonella agona (strain SL483): rnhB (B5F8U4), rnhA (B5F8X2)
- Salmonella arizonae (strain ATCC BAA-731 / CDC346-86 / RSK2980): rnhB (A9MPH8), rnhA (A9MPF1)
- Salmonella choleraesuis (strain SC-B67): rnhB (Q57T25), rnhA (Q57SZ6)
- Salmonella dublin (strain CT_02021853): rnhB (B5FJ30), rnhA (B5FJ58)
- Salmonella enteritidis PT4 (strain P125109): rnhB (B5R422), rnhA (B5R449)
- Salmonella gallinarum (strain 287/91 / NCTC 13346): rnhB (B5R5I6), rnhA (B5R5L3)
- Salmonella heidelberg (strain SL476): rnhB (B4TK58), rnhA (B4TK85)
- Salmonella newport (strain SL254): rnhB (B4SV12), rnhA (B4SV39)
- Salmonella paratyphi A (strain AKU_12601): rnhB (B5BAP0), rnhA (B5BDW5)
- Salmonella paratyphi A (strain ATCC 9150 / SARB42): rnhB (Q5PD71), rnhA (Q5PFD8)
- Salmonella paratyphi B (strain ATCC BAA-1250 / SPB7): rnhB (A9N0T3), rnhA (A9MZ19)
- Salmonella paratyphi C (strain RKS4594): rnhB (C0Q6K6), rnhA (C0Q6N2)
- Salmonella schwarzengrund (strain CVM19633): rnhB (B4TYE3), rnhA (B4TYH0)
- Salmonella typhi: rnhB (P0A2C2), rnhA (P0A2C0)
- Salmonella typhimurium (strain LT2 / SGSC1412 / ATCC 700720): rnhB (P0A2C1), rnhA (P0A2B9)
- Schizosaccharomyces pombe (strain 972 / ATCC 24843) (Fission yeast): rnh1 (Q9UST8), rnh201 (Q10236)
- Serratia proteamaculans (strain 568): rnhB (A8GID2), rnhA (A8GA77)
- Sheep pulmonary adenomatosis virus (Jaagsiekte sheep retrovirus) (JSRV): pol (P31623)
- Shewanella amazonensis (strain ATCC BAA-1098 / SB2B): rnhB (A1S4Q4), rnhA (A1S6T0)
- Shewanella baltica (strain OS155 / ATCC BAA-1091): rnhB (A3D2L9), rnhA (A3D440)
- Shewanella baltica (strain OS185): rnhB (A6WLC0), rnhA (A6WMW8)
- Shewanella baltica (strain OS195): rnhB (A9KUL9), rnhA (A9L0F2)
- Shewanella baltica (strain OS223): rnhB (B8E7Q2), rnhA (B8E599)
- Shewanella denitrificans (strain OS217 / ATCC BAA-1090 / DSM 15013): rnhB (Q12NX3), rnhA (Q12MM4)
- Shewanella frigidimarina (strain NCIMB 400): rnhB (Q085C8), rnhA (Q081L4)
- Shewanella halifaxensis (strain HAW-EB4): rnhB (B0TP69), rnhA (B0TRM1)
- Shewanella loihica (strain ATCC BAA-1088 / PV-4): rnhB (A3QG89), rnhA (A3QET0)
- Shewanella oneidensis (strain ATCC 700550 / JCM 31522 / CIP 106686 / LMG 19005 / NCIMB 14063 / MR-1): rnhB (Q8EGG1), rnhA (Q8EE30)
- Shewanella pealeana (strain ATCC 700345 / ANG-SQ1): rnhB (A8H6K2)
- Shewanella piezotolerans (strain WP3 / JCM 13877): rnhB (B8CQ71)
- Shewanella putrefaciens (strain CN-32 / ATCC BAA-453): rnhB (A4Y557), rnhA (A4Y6C1)
- Shewanella sediminis (strain HAW-EB3): rnhB (A8FY28), rnhA (A8FUS8)
- Shewanella sp. (strain ANA-3): rnhB (A0KZ09), rnhA (A0KXS6)
- Shewanella sp. (strain MR-4): rnhB (Q0HGW9), rnhA (Q0HI86)
- Shewanella sp. (strain MR-7): rnhB (Q0HT76), rnhA (Q0HUI2)
- Shewanella sp. (strain W3-18-1): rnhB (A1RLL3), rnhA (A1RK75)
- Shewanella woodyi (strain ATCC 51908 / MS32): rnhB (B1KNS9), rnhA (B1KHK0)
- Shigella boydii serotype 18 (strain CDC 3083-94 / BS512): rnhB (B2U326), rnhA (B2U352)
- Shigella boydii serotype 4 (strain Sb227): rnhB (Q325V7), rnhA (Q325T2)
- Shigella dysenteriae serotype 1 (strain Sd197): rnhB (Q32JS6), rnhA (Q32JP9)
- Shigella flexneri: rnhB (Q83MN1), rnhA (P0A7Y7)
- Shigella flexneri serotype 5b (strain 8401): rnhB (Q0T826)
- Shigella sonnei (strain Ss046): rnhB (Q3Z5H5), rnhA (Q3Z5E9)
- Shouchella clausii (strain KSM-K16) (Alkalihalobacillus clausii): rnhB (Q5WFP1)
- Simian foamy virus (isolate chimpanzee) (SFVcpz): pol (Q87040)
- Simian foamy virus type 1 (SFVmac) (SFV-1): pol (P23074)
- Simian foamy virus type 3 (strain LK3) (SFVagm) (SFV-3): pol (P27401)
- Simian retrovirus SRV-1: pol (P04025)
- Simian retrovirus SRV-2: pol (P51517)
- Sinorhizobium fredii (strain NBRC 101917 / NGR234): rnhB (C3MHC0)
- Sinorhizobium medicae (strain WSM419) (Ensifer medicae): rnhB (A6U6M8), rnhA (A6U6V5)
- Sodalis glossinidius (strain morsitans): rnhB (Q2NRM1), rnhA (Q2NVF9)
- Solibacter usitatus (strain Ellin6076): rnhB (Q024M2), rnhA (Q01RW8)
- Sphingopyxis alaskensis (strain DSM 13593 / LMG 18877 / RB2256) (Sphingomonas alaskensis): rnhB (Q1GUJ1)
- Squirrel monkey retrovirus (SMRV-H) (SMRV-HLB): pol (P03364)
- Staphylococcus aureus (strain COL): rnhB (Q5HGI8), rnhC (Q5HGU4)
- Staphylococcus aureus (strain JH1): rnhB (A6U163), rnhC (A6U0V7)
- Staphylococcus aureus (strain JH9): rnhB (A5ISC9), rnhC (A5IS26)
- Staphylococcus aureus (strain MRSA252): rnhB (Q6GHJ1), rnhC (Q6GHU5)
- Staphylococcus aureus (strain MSSA476): rnhB (Q6G9W9), rnhC (Q6GA74)
- Staphylococcus aureus (strain MW2): rnhB (Q8NX02), rnhC (Q8NX59)
- Staphylococcus aureus (strain Mu3 / ATCC 700698): rnhB (A7X1L7), rnhC (A7X163)
- Staphylococcus aureus (strain Mu50 / ATCC 700699): rnhB (P66675), rnhC (Q99UW5)
- Staphylococcus aureus (strain N315): rnhB (P66676), rnhC (Q7A647)
- Staphylococcus aureus (strain NCTC 8325 / PS 47): rnhB (Q2FZ38), rnhC (Q2FZD7)
- Staphylococcus aureus (strain Newman): rnhB (A6QGE4), rnhC (A6QG41)
- Staphylococcus aureus (strain USA300 / TCH1516): rnhB (A8Z3S4)
- Staphylococcus aureus (strain USA300): rnhB (Q2FHJ4), rnhC (Q2FHU1)
- Staphylococcus aureus (strain bovine RF122 / ET3-1): rnhB (Q2YXM2)
- Staphylococcus carnosus (strain TM300): rnhB (B9DPH3)
- Staphylococcus epidermidis (strain ATCC 12228 / FDA PCI 1200): rnhB (Q8CPH6), rnhC (Q8CPL8)
- Staphylococcus epidermidis (strain ATCC 35984 / DSM 28319 / BCRC 17069 / CCUG 31568 / BM 3577 / RP62A): rnhB (Q5HPU6), rnhC (Q5HQ34)
- Staphylococcus haemolyticus (strain JCSC1435): rnhB (Q4L5U7), rnhC (Q4L5E5)
- Staphylococcus saprophyticus subsp. saprophyticus (strain ATCC 15305 / DSM 20229 / NCIMB 8711 / NCTC 7292 / S-41): rnhB (Q49X31), rnhC (Q49WQ7)
- Streptococcus agalactiae serotype III (strain NEM316): rnhB (Q8E5I2), rnhC (Q8E3J2)
- Streptococcus agalactiae serotype Ia (strain ATCC 27591 / A909 / CDC SS700): rnhB (Q3K175), rnhC (Q3JZH3)
- Streptococcus agalactiae serotype V (strain ATCC BAA-611 / 2603 V/R): rnhB (Q8DZT5), rnhC (Q8DXX3)
- Streptococcus equi subsp. zooepidemicus (strain MGCS10565): rnhB (B4U2W6)
- Streptococcus gordonii (strain Challis / ATCC 35105 / BCRC 15272 / CH1 / DL1 / V288): rnhB (A8AXH8), rnhC (A8AUW5)
- Streptococcus mutans serotype c (strain ATCC 700610 / UA159): rnhB (Q8DUE1), rnhC (Q8DSC8)
- Streptococcus pneumoniae (strain 70585): rnhB (C1C7C8), rnhC (C1C5E1)
- Streptococcus pneumoniae (strain ATCC 700669 / Spain 23F-1): rnhB (B8ZQ37), rnhC (B8ZLH1)
- Streptococcus pneumoniae (strain ATCC BAA-255 / R6): rnhB (Q8DPR3), rnhC (P59660)
- Streptococcus pneumoniae (strain CGSP14): rnhB (B2IPW8), rnhC (B2ILU9)
- Streptococcus pneumoniae (strain Hungary19A-6): rnhB (B1IBW1), rnhC (B1I9J8)
- Streptococcus pneumoniae (strain JJA): rnhB (C1CEC3), rnhC (C1CCH0)
- Streptococcus pneumoniae (strain P1031): rnhB (C1CKQ7), rnhC (C1CIQ5)
- Streptococcus pneumoniae (strain Taiwan19F-14): rnhB (C1CRN4), rnhC (C1CPR4)
- Streptococcus pneumoniae serotype 19F (strain G54): rnhB (B5E4Q2), rnhC (B5E7E5)
- Streptococcus pneumoniae serotype 2 (strain D39 / NCTC 7466): rnhB (Q04KF4), rnhC (Q04M70)
- Streptococcus pneumoniae serotype 4 (strain ATCC BAA-334 / TIGR4): rnhB (Q97QP5), rnhC (O07874)
- Streptococcus pyogenes serotype M1: rnhB (Q99ZM6), rnhC (P66677)
- Streptococcus pyogenes serotype M12 (strain MGAS2096): rnhB (Q1JBP9), rnhC (Q1JA20)
- Streptococcus pyogenes serotype M12 (strain MGAS9429): rnhB (Q1JLN1), rnhC (Q1JK67)
- Streptococcus pyogenes serotype M18 (strain MGAS8232): rnhB (Q8P109), rnhC (P66678)
- Streptococcus pyogenes serotype M2 (strain MGAS10270): rnhB (Q1JGT2), rnhC (Q1JF63)
- Streptococcus pyogenes serotype M28 (strain MGAS6180): rnhB (Q48TJ0), rnhC (Q48RJ8)
- Streptococcus pyogenes serotype M3 (strain ATCC BAA-595 / MGAS315): rnhB (P0DF16), rnhC (P0DF18)
- Streptococcus pyogenes serotype M3 (strain SSI-1): rnhB (P0DF17), rnhC (P0DF19)
- Streptococcus pyogenes serotype M4 (strain MGAS10750): rnhB (Q1J6K1), rnhC (Q1J513)
- Streptococcus pyogenes serotype M49 (strain NZ131): rnhB (B5XLK7), rnhC (B5XI49)
- Streptococcus pyogenes serotype M5 (strain Manfredo): rnhB (A2REG0), rnhC (A2RCQ5)
- Streptococcus pyogenes serotype M6 (strain ATCC BAA-946 / MGAS10394): rnhB (Q5XC49), rnhC (Q5XA52)
- Streptococcus sanguinis (strain SK36): rnhB (A3CN38)
- Streptococcus suis (strain 05ZYH33): rnhB (A4VV23)
- Streptococcus suis (strain 98HAH33): rnhB (A4W1C8)
- Streptococcus thermophilus (strain ATCC BAA-250 / LMG 18311): rnhB (Q5M4N6), rnhC (Q5M2P2)
- Streptococcus thermophilus (strain ATCC BAA-491 / LMD-9): rnhB (Q03KX7), rnhC (Q03IU1)
- Streptococcus thermophilus (strain CNRZ 1066): rnhB (Q5M021), rnhC (Q5LY37)
- Streptococcus uberis (strain ATCC BAA-854 / 0140J): rnhB (B9DS69), rnhC (B9DVL0)
- Streptomyces avermitilis (strain ATCC 31267 / DSM 46492 / JCM 5070 / NBRC 14893 / NCIMB 12804 / NRRL 8165 / MA-4680): rnhB (Q82KF0)
- Streptomyces coelicolor (strain ATCC BAA-471 / A3(2) / M145): rnhB (O69989), rnhA (Q9X7R6)
- Streptomyces griseus subsp. griseus (strain JCM 4626 / CBS 651.72 / NBRC 13350 / KCC S-0626 / ISP 5235): rnhB (B1VXS2)
- Stutzerimonas stutzeri (strain A1501) (Pseudomonas stutzeri): rnhB (A4VJT5), rnhA (A4VLR0)
- Sulfolobus acidocaldarius (strain ATCC 33909 / DSM 639 / JCM 8929 / NBRC 15157 / NCIMB 11770): rnhB (Q4JA60)
- Sulfurihydrogenibium sp. (strain YO3AOP1): rnhB (B2V752)
- Sulfurisphaera tokodaii (strain DSM 16993 / JCM 10545 / NBRC 100140 / 7) (Sulfolobus tokodaii): rnhB (Q974Z3), rnhA (F9VN79)
- Sulfurovum sp. (strain NBC37-1): rnhB (A6QCJ3), rnhA (A6QCI9)
- Symbiobacterium thermophilum (strain DSM 24528 / JCM 14929 / IAM 14863 / T): rnhB1 (Q67PD4), rnhB2 (Q67MS9), rnhA (Q67K93)
- Synechococcus elongatus (strain ATCC 33912 / PCC 7942 / FACHB-805) (Anacystis nidulans R2): rnhB (Q31PW0)
- Synechococcus sp. (strain ATCC 27144 / PCC 6301 / SAUG 1402/1) (Anacystis nidulans): rnhB (Q5N4B8)
- Synechococcus sp. (strain CC9311): rnhB (Q0ID65)
- Synechococcus sp. (strain CC9605): rnhB (Q3AMU2)
- Synechococcus sp. (strain CC9902): rnhB (Q3AW47)
- Synechococcus sp. (strain JA-2-3B'a(2-13)) (Cyanobacteria bacterium Yellowstone B-Prime): rnhB (Q2JKK9)
- Synechococcus sp. (strain JA-3-3Ab) (Cyanobacteria bacterium Yellowstone A-Prime): rnhB (Q2JW45)
- Synechococcus sp. (strain RCC307): rnhB (A5GW20)
- Synechococcus sp. (strain WH7803): rnhB (A5GIN4)
- Synechocystis sp. (strain ATCC 27184 / PCC 6803 / Kazusa): rnhB (P72657), rnhA (Q55801)
- Syntrophobacter fumaroxidans (strain DSM 10017 / MPOB): rnhB1 (A0LMM5), rnhA (A0LGJ7)
- Syntrophomonas wolfei subsp. wolfei (strain DSM 2245B / Goettingen): rnhB (Q0AWX1), rnhA (Q0AV47)
- Syntrophotalea carbinolica (strain DSM 2380 / NBRC 103641 / GraBd1) (Pelobacter carbinolicus): rnhB (Q3A2F0), rnhA (Q3A827)
- Syntrophus aciditrophicus (strain SB): rnhB (Q2LVU5), rnhA (Q2LWY9)
- Thermoanaerobacter pseudethanolicus (strain ATCC 33223 / 39E) (Clostridium thermohydrosulfuricum): rnhA (B0K9M0)
- Thermoanaerobacter sp. (strain X514): rnhA (B0K1A7)
- Thermobifida fusca (strain YX): rnhB (Q47MZ1)
- Thermococcus kodakarensis (strain ATCC BAA-918 / JCM 12380 / KOD1) (Pyrococcus kodakaraensis (strain KOD1)): rnhB (O74035)
- Thermococcus onnurineus (strain NA1): rnhB (B6YVT5)
- Thermococcus sibiricus (strain DSM 12597 / MM 739): rnhB (C6A1I4)
- Thermofilum pendens (strain DSM 2475 / Hrk 5): rnhB (A1RYM0)
- Thermoplasma acidophilum (strain ATCC 25905 / DSM 1728 / JCM 9062 / NBRC 15155 / AMRC-C165): rnhB (P57673)
- Thermoplasma volcanium (strain ATCC 51530 / DSM 4299 / JCM 9571 / NBRC 15438 / GSS1): rnhB (Q97CG6)
- Thermosipho africanus (strain TCF52B): rnhB (B7IF45)
- Thermosipho melanesiensis (strain DSM 12029 / CIP 104789 / BI429): rnhB (A6LP91)
- Thermosynechococcus vestitus (strain NIES-2133 / IAM M-273 / BP-1): rnhB (Q8DL36), rnhA (Q8DM24)
- Thermotoga maritima (strain ATCC 43589 / DSM 3109 / JCM 10099 / NBRC 100826 / MSB8): rnhB (Q9X017)
- Thermotoga petrophila (strain ATCC BAA-488 / DSM 13995 / JCM 10881 / RKU-1): rnhB (A5IIL8)
- Thermotoga sp. (strain RQ2): rnhB (B1LC19)
- Thermus thermophilus (strain ATCC 27634 / DSM 579 / HB8): rnhB (Q5SLU5), rnhA (P29253)
- Thermus thermophilus (strain ATCC BAA-163 / DSM 7039 / HB27): rnhB (Q72GR0), rnhA (Q72IE1)
- Thioalkalivibrio sulfidiphilus (strain HL-EbGR7): rnhB (B8GQ66)
- Thiobacillus denitrificans (strain ATCC 25259 / T1): rnhB (Q3SKM7), rnhA (Q3SIB2)
- Tolumonas auensis (strain DSM 9187 / NBRC 110442 / TA 4): rnhA (C4LC60)
- Treponema denticola (strain ATCC 35405 / DSM 14222 / CIP 103919 / JCM 8153 / KCTC 15104): rnhB (Q73MG1), rnhA (Q73K21)
- Treponema pallidum (strain DSM 117211 / Nichols): rnhA (O83372)
- Treponema pallidum subsp. pallidum (strain SS14): rnhA (B2S2V0)
- Trichodesmium erythraeum (strain IMS101): rnhB (Q118Y6), rnhA (Q115G0)
- Trichormus variabilis (strain ATCC 29413 / PCC 7937) (Anabaena variabilis): rnhB (Q3MDN0)
- Tropheryma whipplei (strain TW08/27) (Whipple's bacillus): rnhA (Q83HK9)
- Tropheryma whipplei (strain Twist) (Whipple's bacillus): rnhA (Q83GM3)
- Ureaplasma parvum serovar 3 (strain ATCC 27815 / 27 / NCTC 11736): rnhC (B1AJ36)
- Ureaplasma parvum serovar 3 (strain ATCC 700970): rnhC (Q9PQ93)
- Varicella-zoster virus (strain Dumas) (HHV-3) (Human herpesvirus 3): ORF28 (P09252)
- Varicella-zoster virus (strain Oka vaccine) (HHV-3) (Human herpesvirus 3): ORF28 (Q4JQU7)
- Verminephrobacter eiseniae (strain EF01-2): rnhB (A1WHV6), rnhA (A1WFG9)
- Vesicomyosocius okutanii subsp. Calyptogena okutanii (strain HA): rnhA (A5CX29)
- Vibrio atlanticus (strain LGP32) (Vibrio splendidus (strain Mel32)): rnhB (B7VIQ4), rnhA (B7VIP1)
- Vibrio campbellii (strain ATCC BAA-1116): rnhB (A7MY01), rnhA (A7MY21)
- Vibrio cholerae serotype O1 (strain ATCC 39315 / El Tor Inaba N16961): rnhB (P52021), rnhA (Q9KPX8)
- Vibrio cholerae serotype O1 (strain ATCC 39541 / Classical Ogawa 395 / O395): rnhB (A5F626), rnhA (A5F633)
- Vibrio cholerae serotype O1 (strain M66-2): rnhB (C3LQ18), rnhA (C3LPN8)
- Vibrio parahaemolyticus serotype O3:K6 (strain RIMD 2210633): rnhB (Q87MF1), rnhA (Q87MG2)
- Vibrio vulnificus (strain CMCP6): rnhB (Q8DBE7), rnhA (Q8DBD5)
- Vibrio vulnificus (strain YJ016): rnhB (Q7MIH3), rnhA (Q7MII6)
- Walleye dermal sarcoma virus (WDSV): gag-pol (O92815)
- Wigglesworthia glossinidia brevipalpis: rnhA (Q8D3D3)
- Wolbachia pipientis subsp. Culex pipiens (strain wPip): rnhB (B3CM59)
- Wolbachia pipientis wMel: rnhB (Q73G60), rnhA (Q73I74)
- Wolbachia sp. subsp. Brugia malayi (strain TRS): rnhB (Q5GRZ4)
- Wolbachia sp. subsp. Drosophila simulans (strain wRi): rnhB (C0R4W4), rnhA (C0R2X2)
- Woodchuck hepatitis B virus (isolate 1) (WHV): P (P03160)
- Woodchuck hepatitis B virus (isolate 2) (WHV): P (P06275)
- Woodchuck hepatitis B virus (isolate 59) (WHV): P (P12899)
- Woodchuck hepatitis B virus (isolate 7) (WHV): P (P12898)
- Woodchuck hepatitis B virus (isolate 8) (WHV): P (P17396)
- Woodchuck hepatitis B virus (isolate w64/pWS23) (WHV): P (P11292)
- Woolly monkey hepatitis B virus (isolate Louisville) (WMHBV): P (O71304)
- Woolly monkey sarcoma virus (WMSV) (Simian sarcoma-associated virus): pol (P03359)
- Xanthobacter versatilis: rnhB (A7IES2)
- Xanthomonas campestris pv. campestris (strain 8004): rnhB (Q4USP6), rnhA (Q4URM3)
- Xanthomonas campestris pv. campestris (strain ATCC 33913 / DSM 3586 / NCPPB 528 / LMG 568 / P 25): rnhB (Q8PAW7), rnhA (Q8PBX8)
- Xanthomonas campestris pv. campestris (strain B100): rnhB (B0RW80)
- Xanthomonas citri pv. citri (strain 306): rnhB (Q8PML9), rnhA (Q8PNH8)
- Xanthomonas euvesicatoria pv. vesicatoria (strain 85-10) (Xanthomonas campestris pv. vesicatoria): rnhA (Q3BWP3)
- Xanthomonas oryzae pv. oryzae (strain KACC10331 / KXO85): rnhB (Q5H1F4), rnhA (Q5H426)
- Xanthomonas oryzae pv. oryzae (strain MAFF 311018): rnhB (Q2P4B9), rnhA (Q2P6Y2)
- Xenotropic MuLV-related virus (isolate VP35) (XMRV): gag-pol (Q2F7J3)
- Xenotropic MuLV-related virus (isolate VP42) (XMRV): gag-pol (Q2F7J0)
- Xenotropic MuLV-related virus (isolate VP62) (XMRV): gag-pol (A1Z651)
- Xylella fastidiosa (strain 9a5c): rnhB (Q9PEI7), rnhA (Q9PBI6)
- Xylella fastidiosa (strain M12): rnhB (B0U235)
- Xylella fastidiosa (strain M23): rnhB (B2I7N7)
- Xylella fastidiosa (strain Temecula1 / ATCC 700964): rnhB (Q87EI6), rnhA (Q87C76)
- Yersinia enterocolitica serotype O:8 / biotype 1B (strain NCTC 13174 / 8081): rnhB (A1JP66), rnhA (A1JKB1)
- Yersinia pestis: rnhB (Q8ZH54), rnhA (Q8ZH30)
- Yersinia pestis (strain Pestoides F): rnhB (A4TL77), rnhA (A4TL54)
- Yersinia pestis bv. Antiqua (strain Angola): rnhB (A9R382), rnhA (A9R0G0)
- Yersinia pestis bv. Antiqua (strain Antiqua): rnhB (Q1CAM0), rnhA (Q1CAJ5)
- Yersinia pestis bv. Antiqua (strain Nepal516): rnhB (Q1CFG1), rnhA (Q1CFI6)
- Yersinia pseudotuberculosis serotype I (strain IP32953): rnhB (Q667K3), rnhA (Q667M7)
- Yersinia pseudotuberculosis serotype IB (strain PB1/+): rnhB (B2JZ20), rnhA (B2KAC9)
- Yersinia pseudotuberculosis serotype O:1b (strain IP 31758): rnhB (A7FFI3), rnhA (A7FFK7)
- Yersinia pseudotuberculosis serotype O:3 (strain YPIII): rnhB (B1JQH4), rnhA (B1JR46)
- Zymomonas mobilis subsp. mobilis (strain ATCC 31821 / ZM4 / CP4): rnhB (Q5NNT2), rnhA (O69014)
